A KEGG ortholog group

The ortholog described above: antitoxin MazE6
KEGG ortholog K26986
Symbol: mazE6

[Genes in model organisms]
- Mycobacterium tuberculosis H37Rv: mazE6
